MNXR116194: reaction in the MetaNetX namespace

Reaction: nitrite + NAD(P) + 1-mononitroglycerol = NAD(P)H + 1,2-dinitroglycerol
Not balanced or not checked.
Compounds:
- nitrite (MNXM107; chebi:16301), NO2, charge -1, SMILES O=N[O-]
- NAD(P) (MNXM137; metacycM:NAD-P-OR-NOP), C21H25N7O14P2*, charge -1, SMILES [*]O[C@@H]1[C@H](O)[C@@H](COP(=O)([O-])OP(=O)([O-])OC[C@H]2O[C@@H]([N+]3=CC=CC(C(N)=O)=C3)[C@H](O)[C@@H]2O)O[C@H]1N1C=NC2=C(N)N=CN=C21
- 1-mononitroglycerol (MNXM734197; metacycM:CPD-147), C3H7NO5, charge 0, SMILES O=[N+]([O-])OC[C@@H](O)CO
- NAD(P)H (MNXM162231; metacycM:NADH-P-OR-NOP), C21H26N7O14P2*, charge -2, SMILES [*]O[C@@H]1[C@H](O)[C@@H](COP(=O)([O-])OP(=O)([O-])OC[C@H]2O[C@@H](N3C=CCC(C(N)=O)=C3)[C@H](O)[C@@H]2O)O[C@H]1N1C=NC2=C1N=CN=C2N
- 1,2-dinitroglycerol (MNXM731730; metacycM:CPD-144), C3H6N2O7, charge 0, SMILES O=[N+]([O-])OC[C@H](CO)O[N+](=O)[O-]
EC numbers: 1.7.1

The same reaction in each source database:
- MetaCyc R204-RXN: 1,2-dinitroglycerol + NAD(P)H => 1-mononitroglycerol + nitrite + NAD(P)+
- ModelSEED rxn48244: H+ + 1,2,3-propanetriol 1,2-dinitrate + NADH-P-OR-NOP = Nitrite + 1-mononitroglycerin + NAD-P-OR-NOP
